Aldoifosfamide <=> Alcoifosfamide
KEGG reaction R08290

Equation:
Aldoifosfamide <=> Alcoifosfamide

Compounds:
- Aldoifosfamide (C16556, C7H15Cl2N2O3P)
- Alcoifosfamide (C16558, C7H17Cl2N2O3P)

Substrate-product pairs:
- Aldoifosfamide / Alcoifosfamide (RC00087)

Pathways:
- Drug metabolism - cytochrome P450 (map00982)

Comment:
- unclear reaction
- incomplete reaction
- possibly similar to R08281
